AHRR (aryl hydrocarbon receptor repressor)
Homo sapiens, CollecTRI

Content: signed transcription factor to target gene interactions collected from curated and text-mined resources

Activated targets (1):
- MYC (MYC proto-oncogene, bHLH transcription factor): ExTRI, NTNU curated; PMID 16091746

Repressed targets (2):
- ARNT (aryl hydrocarbon receptor nuclear translocator): GEREDB; PMID 19251700
- AHR (aryl hydrocarbon receptor): ExTRI, GEREDB; PMID 11742002, 18000031

Targets with no sign in the literature, counted as activated by default (3):
- AHRR (aryl hydrocarbon receptor repressor): ExTRI; PMID 11742002
- CYP1A1 (cytochrome P450 family 1 subfamily A member 1): ExTRI; PMID 22951721
- CYP1A2 (cytochrome P450 family 1 subfamily A member 2): ExTRI, NTNU curated; PMID 19270430
